MNXR182500: L-serine-phosphatidylethanolamine phosphatidyltransferase

Reaction: ethanolamine (MNXM218) + 22:0-18:2-PS (MNXM32626) = 22:0-18:2-PE (MNXM32625) + L-serine (MNXM737787)
Mass and charge balanced.

The same reaction in each source database:
- ModelSEED rxn37853 (L-serine-phosphatidylethanolamine phosphatidyltransferase; L-1-phosphatidylethanolamine:L-serine phosphatidyltransferase; PTDSS2 (gene name); RXN-1382.c.metaexp.CPD-8390_CPD-8405; phosphatidylserine synthase 2; serine-exchange enzyme II): L-Serine + 1-22:0-2-18:2-phosphatidylethanolamine = Aminoethanol + 1-22:0-2-18:2-phosphatidylserine
